Organism: Schizosaccharomyces pombe
Source: Gene Ontology annotations (PomBase)

Repressed targets (1):
- pka1 (SPBC106.10), cAMP-dependent protein kinase catalytic subunit Pka1: target of cAMP-dependent protein kinase inhibitor activity, mutant phenotype, PMID 1657594; target of cAMP-dependent protein kinase inhibitor activity, experiment, during or as part of cellular response to glucose starvation, PMID 21869531

Protein: cgs1
Regulator gene: SPAC8C9.03, cAMP-dependent protein kinase regulatory subunit Cgs1
